EC 4.2.1.44: myo-inosose-2 dehydratase

Class: Lyases (EC 4.-.-.-) > Carbon-oxygen lyases (EC 4.2.-.-) > Hydro-lyases (EC 4.2.1.-)
Reaction catalysed:
- scyllo-inosose = 3D-3,5/4-trihydroxycyclohexane-1,2-dione + H2O
Rhea reactions: scyllo-inosose = 3D-3,5/4-trihydroxycyclohexane-1,2-dione + H2O (RHEA:14065)
Cofactors recorded on its proteins: glutathione (38), Co(2+) (38), Mn(2+) (38)
Pathways recorded on its proteins:
- Polyol metabolism; myo-inositol degradation into acetyl-CoA; acetyl-CoA from myo-inositol (24)

Swiss-Prot proteins (38 in 37 organisms):
- Bacillus anthracis: iolE (Q6HYJ1)
- Bacillus anthracis (strain CDC 684 / NRRL 3495): iolE (C3LHY0)
- Bacillus cereus (strain 03BB102): iolE (C1EVJ4)
- Bacillus cereus (strain AH820): iolE (B7JPM4)
- Bacillus cereus (strain ZK / E33L): iolE1 (Q63B72), iolE2 (Q4V1F4)
- Bacillus licheniformis (strain ATCC 14580 / DSM 13 / JCM 2505 / CCUG 7422 / NBRC 12200 / NCIMB 9375 / NCTC 10341 / NRRL NRS-1264 / Gibson 46): iolE (Q65D04)
- Bacillus subtilis (strain 168): iolE (P42416)
- Bacillus thuringiensis (strain Al Hakam): iolE (A0REB7)
- Bacillus thuringiensis subsp. konkukian (strain 97-27): iolE (Q6HIK1)
- Bacillus velezensis (strain DSM 23117 / BGSC 10A6 / LMG 26770 / FZB42) (Bacillus amyloliquefaciens subsp. plantarum): iolE (A7ZAH7)
- Clostridium beijerinckii (strain ATCC 51743 / NCIMB 8052) (Clostridium acetobutylicum): iolE (A6M225)
- Clostridium botulinum (strain Alaska E43 / Type E3): iolE (B2V4K2)
- Clostridium botulinum (strain Eklund 17B / Type B): iolE (B2TJ88)
- Clostridium perfringens (strain 13 / Type A): iolE (Q8XP74)
- Clostridium perfringens (strain ATCC 13124 / DSM 756 / JCM 1290 / NCIMB 6125 / NCTC 8237 / Type A): iolE (Q0TUZ0)
- Clostridium tetani (strain Massachusetts / E88): iolE (Q898E6)
- Erwinia tasmaniensis (strain DSM 17950 / CFBP 7177 / CIP 109463 / NCPPB 4357 / Et1/99): iolE (B2VJP2)
- Geobacillus kaustophilus (strain HTA426): iolE (Q5KYR1)
- Geobacillus thermodenitrificans (strain NG80-2): iolE (A4IPB5)
- Glaesserella parasuis serovar 5 (strain SH0165) (Haemophilus parasuis): iolE (B8F6Y7)
- Halalkalibacterium halodurans (strain ATCC BAA-125 / DSM 18197 / FERM 7344 / JCM 9153 / C-125) (Bacillus halodurans): iolE (Q9KAH0)
- Histophilus somni (strain 129Pt) (Haemophilus somnus): iolE (Q0I5A5)
- Histophilus somni (strain 2336) (Haemophilus somnus): iolE (B0URJ9)
- Klebsiella pneumoniae subsp. pneumoniae (strain ATCC 700721 / MGH 78578): iolE (A6THJ4)
- Klebsiella variicola (strain 342) (Klebsiella pneumoniae): iolE (B5Y2S3)
- Lacticaseibacillus casei (Lactobacillus casei): iolE (A5YBJ9)
- Lacticaseibacillus casei (strain BL23) (Lactobacillus casei): iolE (B3W8L5)
- Lactiplantibacillus plantarum (strain ATCC BAA-793 / NCIMB 8826 / WCFS1) (Lactobacillus plantarum): iolE (Q88S37)
- Mesomycoplasma hyopneumoniae (strain 232) (Mycoplasma hyopneumoniae): iolE (Q601Q3)
- Mesomycoplasma hyopneumoniae (strain 7448) (Mycoplasma hyopneumoniae): iolE (Q4A8D5)
- Mesomycoplasma hyopneumoniae (strain J / ATCC 25934 / NCTC 10110) (Mycoplasma hyopneumoniae): iolE (Q4AAA6)
- Salmonella agona (strain SL483): iolE (B5F3F3)
- Salmonella paratyphi B (strain ATCC BAA-1250 / SPB7): iolE (A9N563)
- Salmonella typhimurium (strain LT2 / SGSC1412 / ATCC 700720): iolE (Q8ZK58)
- Serratia proteamaculans (strain 568): iolE (A8GKV9)
- Shouchella clausii (strain KSM-K16) (Alkalihalobacillus clausii): iolE (Q5WKY7)
- Yersinia enterocolitica serotype O:8 / biotype 1B (strain NCTC 13174 / 8081): iolE (A1JSK6)
